Organism: Erwinia tasmaniensis (strain DSM 17950 / CFBP 7177 / CIP 109463 / NCPPB 4357 / Et1/99)

Member: 3-ketoacyl-CoA thiolase, gene fadA (ETA_02450), UniProt B2VFE0, EC 2.3.1.16
  an acyl-CoA + acetyl-CoA = a 3-oxoacyl-CoA + CoA [RHEA:21564]
  Location: Cytoplasm
  Function: Catalyzes the final step of fatty acid oxidation in which acetyl-CoA is released and the CoA ester of a fatty acid two carbons shorter is formed.
  Evidence for the pathway: by sequence model
Member: 3-ketoacyl-CoA thiolase, gene fadI (ETA_11490), UniProt B2VJ10, EC 2.3.1.16
  an acyl-CoA + acetyl-CoA = a 3-oxoacyl-CoA + CoA [RHEA:21564]
  Location: Cytoplasm
  Evidence for the pathway: by sequence model

Pathway: fatty acid beta-oxidation (lipid metabolism) in Erwinia tasmaniensis (strain DSM 17950 / CFBP 7177 / CIP 109463 / NCPPB 4357 / Et1/99).
